# SLC8 family of sodium/calcium exchangers
Organism: Homo sapiens
Source: scConnect, family

Members (3):
- SLC8A1, SLC8A2, SLC8A3